Relations of Homo sapiens OTP in Comparative Toxicogenomics Database, through Pathway Commons
Gene-to-gene relations here were derived automatically, often by joining two papers through a shared chemical. They need not mean that one gene acts on the other.

OTP is affected by (-)-demecolcine [PMID 23649840]; CGP 52608 [PMID 28238834]; Resveratrol [PMID 23557933]; Vincristine [PMID 23649840]; aflatoxin B1 [PMID 27153756]; amosite asbestos [PMID 29626692]; arsenite(3-) [PMID 23974009]; benzo[a]pyrene [PMID 27901495]; cadmium atom [PMID 35301059]; crocidolite asbestos [PMID 29626692]; formaldehyde [PMID 23649840]; hydrogen peroxide [PMID 18951874]; methyl methanesulfonate [PMID 23649840]; methylmercury chloride [PMID 34089799]; theophylline [PMID 18951874]; valproic acid [PMID 29154799].
OTP is in a complex with RORA.